The C. elegans Discoidin Domain Receptor DDR-2 Modulates the Met-like RTK–JNK Signaling Pathway in Axon Regeneration
The C. elegans Discoidin Domain Receptor DDR-2 Modulates the Met-like RTK–JNK Signaling Pathway in Axon Regeneration. Naoki Hisamoto, et al. PLoS Genet. 2016 Dec;12(12):e1006475. PMC5161311, F6

HGF/plasminogen-like protein SVH-1 is constitutively expressed in, and secreted from ADL sensory neurons in the head. Expression of SVH-2 is induced by axon injury. Following axon injury, DDR-2 accumulates at the severed end and is activated by EMB-9. DDR-2 facilitates the efficient activation of SVH-2 by SVH-1. Activated SVH-2 phosphorylates MLK-1 MAPKKK at a tyrosine residue, creating a docking site for SHC-1. SHC-1 constitutively forms a complex with MEK-1 MAPKK, and thereby functions to connect MLK-1 and MEK-1. SHC-1 participates in restricting the SVH-1–SVH-2 signal to the MLK-1–MEK-1 pathway.

Possible Caenorhabditis elegans genes, matched automatically to the figure's text: emb-9, svh-1, ddr-2, svh-2, mlk-1, shc-1, mek-1, kgb-1
